Pathway: selenocysteinyl-tRNA(Sec) biosynthesis
Organism: Cyanothece sp. (strain PCC 7425 / ATCC 29141)

Class: Aminoacyl-tRNA biosynthesis

Sub-pathway: L-seryl-tRNA(Sec) from L-serine and tRNA(Sec)
Step 1 of 1: Serine--tRNA ligase, gene serS (Cyan7425_4645), UniProt B8HL86, EC 6.1.1.11
  tRNA(Ser) + L-serine + ATP = L-seryl-tRNA(Ser) + AMP + diphosphate + H(+) [RHEA:12292]
  tRNA(Sec) + L-serine + ATP = L-seryl-tRNA(Sec) + AMP + diphosphate + H(+) [RHEA:42580]
  Location: Cytoplasm
  Evidence for the pathway: by sequence model
